Drug: Voramitamab duocarmazine (USAN/INN)
KEGG drug D12518

Properties
- Type: Antibody-drug conjugate

Efficacy
- Antineoplastic

Targets
- CD276
- DNA

Pathways of the targets
- Cell adhesion molecules (hsa04514)

Classification
- Target-based classification of drugs > Cell surface molecules and ligands > Other cell surface molecules > CD molecules > CD276

Cross-references
- CAS: 2490556-51-7
- PubChem: 497620931
